NDUFA11: pathway-derived functional interactions
Reactome functional interaction network. Organism: Homo sapiens.

- NDUFA11 is acted on by [activation] COQ10A, COQ10B, DMAC1, DMAC2, LYRM2, NDUFAF8, PYURF.
- NDUFA11 is functionally linked, without direction, to [same complex, shared input] ACAD9, COA1, ECSIT, MT-ND1, MT-ND2, MT-ND3, MT-ND4, MT-ND5, MT-ND6, NDUFA12, NDUFA9, NDUFAF1, NDUFAF2, NDUFAF3, NDUFAF4, NDUFAF5, NDUFAF6, NDUFAF7, NDUFB6, NDUFS1, NDUFS2, NDUFS3, NDUFS4, NDUFS5, NDUFS6, NDUFS7, NDUFS8, NDUFV1, NDUFV2, NDUFV3, TIMMDC1, TMEM126B, TMEM186.
- NDUFA11 is functionally linked, without direction, to [same complex] NDUFA1, NDUFA10, NDUFA13, NDUFA2, NDUFA3, NDUFA5, NDUFA6, NDUFA7, NDUFA8, NDUFAB1, NDUFB1, NDUFB10, NDUFB11, NDUFB2, NDUFB3, NDUFB4, NDUFB5, NDUFB7, NDUFB8, NDUFB9, NDUFC1, NDUFC2.